One subsystem of Published model iRS605_fixed, a genome-scale metabolic model of an organism that the file does not name: 1 reaction.
The model file names no subsystems; reactions are grouped by the subsystem or pathway that their identifiers have in BiGG, VMH, KEGG or MetaCyc, so a group may be only a fragment of its pathway.

- 3-Hydroxy-2-methylpropanoate + Nicotinamide adenine dinucleotide -> H+ + (S)-Methylmalonate semialdehyde + Nicotinamide adenine dinucleotide - reduced in the cytosol. 3-hydroxyacyl-CoA dehydrogenase, no gene assigned.

Subsystem: Lipids